Estrone
Danio rerio, Comparative Toxicogenomics Database, MeSH D004970

Estrone results in increased expression of mRNA:
- abcb4, abcf1, abcf2a, abracl, ackr3b, actb1, actn1, adss2l, aep1, agr2, anp32b, ap1s1, apoa1a, apoa4b.2, apoea, arap1a, arpp21, arrdc2, atf3, atg4b, atic, atp1a3b, atp2a1, atp2a2b, aurkaip1, bbip1, bhmt, bin2a, brix1, bzw1b, c3a.1, c4b, c7b, cahz, ccdc12, ccn2a, cebpb, celf3a, cfap298, cfb, cfl1l, chchd3b, chchd4a, chordc1b, chtf18, cldnb, cotl1, cpn1, crema, crygm2d10, cyb5b, cyp1a, dcaf13, ddx27, dhrs13a.1, dnajc2, dnajc21, dnajc5gb, dnttip2, dohh, eef2k, eevs, efemp2a, eif1axa, eif2s1a, elovl5, epb41b, epdl1, esf1, espn, etf1b, etnk1, ets2, exoc3l2a, exosc9, fabp4b, farsa, faxdc2, fbl, fga, fkbp7, flad1, fn1a, fosab, ftsj3, g3bp1, g6pc1a.2, gcga, gch2, gemin5, gfer, gfm1, gimapl, glipr2l, glud1a, gngt2a, gpatch4, gpib, hapln1a, hells, hgh1, hhatla, hk2, hmgb2b, hmgcs1, hsd17b4, hspd1, hyou1, icam3, irg1l, klf11b, kri1, larp4ab, lars1b, leap2, lgals1l1, lmnb2, loxl2b, lrrc17, lrrc47, lsm8, lyve1a, maff, matn3a, mb, mcm10, mcm3, mcm5, mcm6, mmp2, mphosph10, mrpl14, mrpl18, mrpl19, mrpl37, mrpl52, msl1a, msmo1, mthfd1l, mthfd2, mvp, mybphb, myh9a, myo7bb, nccrp1, ncln, necap1, nifk, nop2, npc2.1 (PMID 33243503)
- npm1a, ntf3, oca2, opn1lw2, p3h1, paics, pak1ip1, pck1, pdap1a, pgk1, phb2a, plekhs1.1, plod1a, pnp4b, polr1f, ppig, psmb5, psme3, ptges3b, pum3, pvalb2, rangap1b, rap1aa, rcc1, rcn3, rnf128a, rpia, rpl7l1, rpp14, rps11, rrad, ruvbl1, s100a10b, s100w, sat1a.2, sdf2, sec13, selenow2b, septin10, setb, sgk2b, sigmar1, slc16a6b, slc16a9b, slc20a1b, slc25a25a, slc30a4, slc6a19a.1, sncga, snrpd3, sptbn5, sptssa, sqor, srp9, ssr1, stard14, stoml3b, stx11b.1, sumo3b, tbl2, fastkd4, tes, tgm2b, tmed9, tmem50a, tnfrsf1a, tnfrsf9a, tnnt2c, tnnt3a, tomm20a, tomm22, tomm40, tomm6, tspan36, tuba8l3, tuba8l4, txna, txndc5, umps, unc45b, usp2a, vaspb, vimr1, vwa5a, wdr55, wnt11 (PMID 33243503)
- cyp19a1b (PMID 23721851)

Estrone results in decreased expression of mRNA:
- aanat2, ace2, acte1, adcyap1r1a, agmo, akt3a, aldob, ampd3b, amy2a, amy2al2, apoda.2, aqp12, arhgap44a, aspg, atp2a2a, baiap3, bmal2, bnip3, c3a.2, c6ast4, cadpsa, cadpsb, calcoco1a, calcoco1b, cbfa2t3, ccnc, cdc73, cel.1, cel.2, cela1.6, celf2, ces2b, chia.2, chn2, chst1, cited4a, cited4b, cldn15lb, cldn7b, clocka, cpa1, cpa4, cpa5, cpb1, crp3, cry3a, cryaa, crybgx, crygmx, ctnnbip1, ctrb.1, ctrb.3, ctrl, ctsbb, ctsl.1, cyp2aa12, cyp3a65, cyp3c3, cyp4t8, cyp4v2a, cyp7a1, dcun1d2a, ddc, dre-mir-29b-1, dusp23a, eef1a1a, ehbp1l1a, eif4ebp3, ela2, ela2l, ela3l, elmo2, elovl2, enox1, epd, epdl2, fabp10a, fabp2, fabp6, fads2, fam13b, fbxl3a, fbxo32, fetub, fmnl2b, fryb, fscn1b, fxyd7, gabra1, gabrg2, gas5, gc, gchfr, gpx4a, gria4a, habp2, hap1, hs3st4, iars2, iffo1b, igfbp1b, itih3b.2, kcnc1a, klhl20, klhl24b, leg1.1, lgals2b, lgmn, lmod2b, lpin1a, maoa, mbpa, mcf2la, mep1a.1, mep1a.2, mkrn1, mxd4, myhz1.1l, myl12.1, naaladl1, nbr1a, ndrg4, nhsl2, nrxn2b, nt5dc2, nuak2, nupr1a, nupr1b, nxnl2, ogal, ogt.1, oxr1b, pbrm1, pck1, pcmtd1, pcp4a, pdk2b, pdpk1b, pdzk1, pip5k1cb, pklr, pla2g1b, plch2a, plppr3b, pnp4b, pnpla8, pou6f2, ppdpfa, ppdpfb, ppp1r14c (PMID 33243503)
- prss1, prss59.1, prss59.2, psmb5, psme4a, pvalb7, rab3ip, rgs7a, rims1a, rn7sk, rnf11a, rorcb, rph3ab, rpph1, rundc3ab, s100s, sat1a.1, scpp5, sec14l7, serpina1l, sesn1, shisa9b, si, slc15a1a, slc15a1b, slc15a2, slc1a2b, slc25a32a, slc25a48, slc26a3.2, slc49a4, smim24, sox9b, spa17, sphkap, spink4, st8sia5, stat2, sycn.2, syn2b, syt7b, tcf12, tenm2a, tmem176l.2, tmem269, tmem59l, trim36, trim63a, trim63b, trpc4apa, ttr, ttyh1, ttyh3b, tub, ucp1, ugt5b4, ulk1a, usp28, wdr37, wdr45, xpot, ypel1, ypel3, zanl, zbtb4, znf362b, znrf1 (PMID 33243503)

Estrone results in increased activity of protein:
- esr2a, esr2b (PMID 22045033)
- esr1 (PMID 22000336)

Estrone results in decreased activity of protein:
- slco1d1 (PMID 25088042)

Interactions in context:
- [4-tert-octylphenol co-treated with Ethinyl Estradiol co-treated with bisphenol A co-treated with Estrone] results in increased expression of CYP19A1B mRNA (PMID 23721851)
- [Ethinyl Estradiol co-treated with Estradiol co-treated with Estrone] results in increased expression of CYP19A1B mRNA (PMID 23721851)
- Estrone binds to and results in increased activity of ESR1 protein (PMID 33049310)
- Estrone binds to and results in increased activity of ESR2A protein (PMID 33049310)
- Estrone binds to and results in increased activity of ESR2B protein (PMID 33049310)
- GPER1 protein affects the chemical synthesis of Estrone (PMID 29065151)

Effects on cell and tissue processes:
- Estrone affects locomotion involved in locomotory behavior, in Body Regions (PMID 33243503)
